Organisms with evidence: Escherichia coli str. K-12 substr. MG1655, Bacillus subtilis subsp. subtilis str. 168, Saccharomyces cerevisiae
Source: MetaCyc

Reactions in order:
1. a [lipoyl-carrier protein]-L-lysine + octanoate + ATP => a [lipoyl-carrier protein] N6-octanoyl-L-lysine + AMP + diphosphate + H+ (EC 6.3.1.20)
   enzyme: octanoate-non-lipoylated apo domain ligase [Escherichia coli], encoded by lplA (b4386); located in cytosol
   enzyme: lipoate-protein ligase [Bacillus subtilis], encoded by lplJ (BSU10250); located in cytosol
2. 2 S-adenosyl-L-methionine + a [lipoyl-carrier protein] N6-octanoyl-L-lysine + an [Fe-S] cluster scaffold protein carrying a [4Fe-4S]+2 cluster + 6 H+ + 2 reduced ferredoxin [iron-sulfur] cluster => a [lipoyl-carrier protein]-N6-[(R)-dihydrolipoyl]-L-lysine + 2 5'-deoxyadenosine + 2 L-methionine + an [Fe-S] cluster scaffold protein + 2 sulfide(2-) + 4 Fe2+ + 2 oxidized ferredoxin [iron-sulfur] cluster (EC 2.8.1.8)
   enzyme: lipoyl synthase [Bacillus subtilis], encoded by lipA (BSU32330); located in cytosol
   enzyme: lipoyl synthase [Escherichia coli], encoded by lipA (b0628); cofactors: a [4Fe-4S] iron-sulfur cluster; located in cytosol
   enzyme: lipoyl synthase [Saccharomyces cerevisiae], encoded by LIP5 (YOR196C)

Genes (4): lplA, lplJ, lipA, LIP5

The pathway described above is: lipoate biosynthesis and incorporation II

Identifier: PWY0-1275
Pathway class: Lipoate Biosynthesis and Salvage
Expected taxonomic range: Fungi; Bacteria
Key reactions: octanoate-non-lipoylated apo domain ligase
